PPP1R12C: innate immunity interactions
Curated in InnateDB. Organism: Homo sapiens.

- IL16 interacts with PPP1R12C (physical association; IL16 dna). two hybrid, PMID 12923170; anti tag coimmunoprecipitation, embryonic kidney cell line, PMID 12923170; affinity chromatography technology, PMID 12923170
- PPP1R12C interacts with SMAD3 (physical association). coimmunoprecipitation, epithelial cell, embryonic kidney cell line, PMID 21988832; affinity chromatography technology, PMID 21988832